fpr1 (ZFIN:ZDB-GENE-121227-2)
Organism: Danio rerio
Type: Gene Ontology causal activity model

Annotated activities:
- fpr1 acts causally upstream of or within neutrophil activation involved in immune response [mutant phenotype: PMID 22980327]